Operon: glpTQ
Species: Escherichia coli K-12 MG1655
Database: RegulonDB 14.5
Location: 2349935-2352374, reverse strand
Promoter sequences: the transcription start is the capital letter

Genes in order:
1. glpT (b2240): sn-glycerol 3-phosphate:phosphate antiporter
2. glpQ (b2239): glycerophosphoryl diester phosphodiesterase GlpQ

Transcription units:
- glpQ, from promoter glpQp (sigma54), start -113 from glpQ, sequence ggtggcggcgagcgcgattgttggctacaccgtggacttcttcggctgggatggcggcttTatggtaatgattggcggcag. Weak evidence, PMID 30536863.
- glpT, glpQ, from promoter glpTQp (sigma70), start -77 from glpT, sequence atttaataatgtgtgcggcaattcacatttaatttatgaatgttttcttaacatcgcggcAactcaagaaacggcaggttc; activated by FNR, CRP-cyclic-AMP, Fis; repressed by GlpR, IHF. Unrated evidence, PMID 1556120, 9179845.
